EC 2.3.2.9: agaritine gamma-glutamyltransferase (BRENDA)
Reaction: Agaritine + acceptor = 4-Hydroxymethylphenylhydrazine + gamma-L-glutamyl-acceptor
Class: Transferases > Acyltransferases > Aminoacyltransferases
Synonyms: gamma-glutamyltransferase, glutamyl transferase, agaritine gamma-

Protein in Agaricus bisporus: basidomycete [Gigliotti 1964]; studied in [Jolivet 1998]
Natural substrates and products in Agaricus bisporus: beta-N-(gamma-L(+)-glutamyl)-4-hydroxymethylphenylhydrazine + acceptor -> 4-hydroxymethylphenylhydrazine + gamma-L-glutamyl-acceptor (i.e. agaritine, unique enzyme for gamma-L-glutamyl transfer in the basidiomycete family Agaricaceae) [Gigliotti 1964]
Substrates and products in Agaricus bisporus: (gamma-L-glutamyl)hydrazine + H2O -> L-glutamate + hydrazine [Gigliotti 1964]; 1-methyl-2-(gamma-L-glutamyl)hydrazine + H2O -> L-glutamate + methylhydrazine [Gigliotti 1964]; beta-N-(gamma-L(+)-glutamyl)-4-hydroxymethylphenylhydrazine + acceptor -> 4-hydroxymethylphenylhydrazine + gamma-L-glutamyl-acceptor (trivial name agaritine, can be replaced by gamma-L-glutamyl-1-naphthylhydrazine, donor-specificity: gamma-L-glutamyl-residue is essential and not replaceable by acetyl-, beta-aspartyl-, delta-homoglutaryl-, glutaryl-, gamma-D-glutamyl-, gamma-L-(alpha-N-acetyl)glutamyl and gamma-L-(alpha-glutamyl)glycine-residues, acceptors may be hydroxylamine, phenylhydrazine, p-hydroxyaniline, NH4+, not glycine, phenylalanine and aspartic acid, in the absence of acceptor the gamma-glutamyl-moiety is irreversibly transferred to H2O, hydrolyzes gamma-glutamyl-amides and esters as well as hydrazides, no donors are gamma-glutamyl-derivatives of ammonia or hydrazine and their corresponding N-alkylated analogues, glutathione, gamma-glutamylphenylalanine, gamma-glutamyl-beta-aminoisobutyric acid) [Gigliotti 1964]; beta-N-(gamma-L-glutamyl)-1-naphthylhydrazine + H2O -> L-glutamate + 1-naphthylhydrazine [Gigliotti 1964]; beta-N-(gamma-L-glutamyl)-4-hydroxymethylphenylhydrazine + H2O -> L-glutamate + 4-hydroxymethylphenylhydrazine [Gigliotti 1964]; beta-N-(gamma-L-glutamyl)cyclohexylamine + H2O -> L-glutamate + cyclohexylamine [Gigliotti 1964]; beta-N-(gamma-L-glutamyl)p-hydroxyaniline + H2O -> L-glutamate + 4-hydroxyaniline [Gigliotti 1964]; beta-N-(gamma-L-glutamyl)phenylhydrazine + H2O -> L-glutamate + phenylhydrazine (hydrolysis is probably irreversible) [Gigliotti 1964]; gamma-(O-benzyl)-L-glutamic acid + H2O -> L-glutamate + benzoic acid [Gigliotti 1964]; gamma-benzyl-L-glutamate + phenylhydrazine -> benzoic acid + gamma-L-glutamylphenylhydrazine (product: L-glutamate in the absence of phenylhydrazine) [Gigliotti 1964]; gamma-L-glutamyl-p-hydroxyaniline + phenylhydrazine -> p-hydroxyaniline + gamma-L-glutamylphenylhydrazine [Gigliotti 1964]; glutamine + phenylhydrazine -> beta-N-(gamma-L-glutamyl)phenylhydrazine [Gigliotti 1964]; L-glutamine + H2O -> L-glutamate + NH3 [Gigliotti 1964]; N-(gamma-L-glutamyl)ethylamine + H2O -> L-glutamate + ethylamine [Gigliotti 1964]; N-gamma-L-glutamylcyclohexylamine + NH4+ -> cyclohexylamine + glutamine (at high NH4+ concentrations) [Gigliotti 1964]; N-gamma-L-glutamylcyclohexylamine + phenylhydrazine -> cyclohexylamine + gamma-L-glutamylphenylhydrazine (most effective donor) [Gigliotti 1964]
Substrates and products in Agaricus bisporus: gamma-glutamyl-p-nitroanilide + H2O -> L-glutamate + p-nitroaniline [Jolivet 1998]
Metals and ions in Agaricus bisporus: not activated by Mg2+ or Mn2+ [Gigliotti 1964]
Activators (+) in Agaricus bisporus: not activated by ADP or ATP [Gigliotti 1964]
Inhibitors (-) in Agaricus bisporus: 4-Hydroxyaniline (agaritine hydrolysis) [Gigliotti 1964]; beta-N-(gamma-L-Glutamyl)-1-naphthylhydrazine (competitive inhibition of agaritine hydrolysis) [Gigliotti 1964]; Cu2+ (1 mM, complete inhibition) [Gigliotti 1964]; diisopropylfluorophosphate (5 mM, 40% inhibition) [Gigliotti 1964]; gamma-(O-Benzyl)-L-glutamic acid (competitive inhibition of agaritine hydrolysis) [Gigliotti 1964]; gamma-L-glutamylhydrazine (competitive inhibition of agaritine hydrolysis) [Gigliotti 1964]; glycerol (40%, v/v, complete inhibition) [Gigliotti 1964]; glycine (hydroxylamine as substrate) [Gigliotti 1964]; Hg2+ (5 mM, complete inhibition) [Gigliotti 1964]; iodoacetate (5 mM, complete inhibition) [Gigliotti 1964]; L-glutamine (competitive inhibition of agaritine hydrolysis) [Gigliotti 1964]; not inhibited by NH4+ at high concentrations, leucine, aspartic acid [Gigliotti 1964]; N-(gamma-L-Glutamyl)-4-hydroxyaniline (competitive inhibition of agaritine hydrolysis) [Gigliotti 1964]; N-(gamma-L-Glutamyl)-cyclohexylamine (competitive inhibition of agaritine hydrolysis) [Gigliotti 1964]; NaCN (5 mM, 40% inhibition) [Gigliotti 1964]; p-hydroxymercuribenzoate (2 mM, complete inhibition) [Gigliotti 1964]; phenylalanine (hydroxylamine as substrate) [Gigliotti 1964]; Zn2+ (1 mM, complete inhibition) [Gigliotti 1964]
Specific activity in Agaricus bisporus: 1.4 µmol/min/mg [Gigliotti 1964]
Localisation in Agaricus bisporus: cytoplasm [Gigliotti 1964]; soluble [Jolivet 1998]
Source tissue in Agaricus bisporus: sporophore [Gigliotti 1964]; fruit body (present in stip base, gills and skin) [Jolivet 1998]
pH optimum in Agaricus bisporus: 7 [Gigliotti 1964]
pH range in Agaricus bisporus: 6.6-7.8 (approx. half-maximal activity at pH 6.6 and 7.8) [Gigliotti 1964]
Temperature optimum in Agaricus bisporus: 30 °C (assay at) [Gigliotti 1964]
Stability in Agaricus bisporus: 2-mercaptoethanol stabilizes during purification [Gigliotti 1964]; freeze-thawing inactivates [Gigliotti 1964]
Organic solvents in Agaricus bisporus: Glycerol (40%, inactivates) [Gigliotti 1964]
Purification in Agaricus bisporus: partial [Gigliotti 1964]

Protein in Agaricus edulis / Agaricus pattersoniae / Agaricus perrarus / Agaricus xanthodermus: studied in [Gigliotti 1964]
Natural substrates and products in Agaricus edulis / Agaricus pattersoniae / Agaricus perrarus / Agaricus xanthodermus: beta-N-(gamma-L(+)-glutamyl)-4-hydroxymethylphenylhydrazine + acceptor -> 4-hydroxymethylphenylhydrazine + gamma-L-glutamyl-acceptor (i.e. agaritine, unique enzyme for gamma-L-glutamyl transfer in the basidiomycete family Agaricaceae) [Gigliotti 1964]
Substrates and products in Agaricus edulis / Agaricus pattersoniae / Agaricus perrarus / Agaricus xanthodermus: (gamma-L-glutamyl)hydrazine + H2O -> L-glutamate + hydrazine [Gigliotti 1964]; 1-methyl-2-(gamma-L-glutamyl)hydrazine + H2O -> L-glutamate + methylhydrazine [Gigliotti 1964]; beta-N-(gamma-L(+)-glutamyl)-4-hydroxymethylphenylhydrazine + acceptor -> 4-hydroxymethylphenylhydrazine + gamma-L-glutamyl-acceptor (trivial name agaritine, can be replaced by gamma-L-glutamyl-1-naphthylhydrazine, donor-specificity: gamma-L-glutamyl-residue is essential and not replaceable by acetyl-, beta-aspartyl-, delta-homoglutaryl-, glutaryl-, gamma-D-glutamyl-, gamma-L-(alpha-N-acetyl)glutamyl and gamma-L-(alpha-glutamyl)glycine-residues, acceptors may be hydroxylamine, phenylhydrazine, p-hydroxyaniline, NH4+, not glycine, phenylalanine and aspartic acid, in the absence of acceptor the gamma-glutamyl-moiety is irreversibly transferred to H2O, hydrolyzes gamma-glutamyl-amides and esters as well as hydrazides, no donors are gamma-glutamyl-derivatives of ammonia or hydrazine and their corresponding N-alkylated analogues, glutathione, gamma-glutamylphenylalanine, gamma-glutamyl-beta-aminoisobutyric acid) [Gigliotti 1964]; beta-N-(gamma-L-glutamyl)-1-naphthylhydrazine + H2O -> L-glutamate + 1-naphthylhydrazine [Gigliotti 1964]; beta-N-(gamma-L-glutamyl)-4-hydroxymethylphenylhydrazine + H2O -> L-glutamate + 4-hydroxymethylphenylhydrazine [Gigliotti 1964]; beta-N-(gamma-L-glutamyl)cyclohexylamine + H2O -> L-glutamate + cyclohexylamine [Gigliotti 1964]; beta-N-(gamma-L-glutamyl)p-hydroxyaniline + H2O -> L-glutamate + 4-hydroxyaniline [Gigliotti 1964]; beta-N-(gamma-L-glutamyl)phenylhydrazine + H2O -> L-glutamate + phenylhydrazine (hydrolysis is probably irreversible) [Gigliotti 1964]; gamma-(O-benzyl)-L-glutamic acid + H2O -> L-glutamate + benzoic acid [Gigliotti 1964]; gamma-benzyl-L-glutamate + phenylhydrazine -> benzoic acid + gamma-L-glutamylphenylhydrazine (product: L-glutamate in the absence of phenylhydrazine) [Gigliotti 1964]; gamma-L-glutamyl-p-hydroxyaniline + phenylhydrazine -> p-hydroxyaniline + gamma-L-glutamylphenylhydrazine [Gigliotti 1964]; glutamine + phenylhydrazine -> beta-N-(gamma-L-glutamyl)phenylhydrazine [Gigliotti 1964]; L-glutamine + H2O -> L-glutamate + NH3 [Gigliotti 1964]; N-(gamma-L-glutamyl)ethylamine + H2O -> L-glutamate + ethylamine [Gigliotti 1964]; N-gamma-L-glutamylcyclohexylamine + NH4+ -> cyclohexylamine + glutamine (at high NH4+ concentrations) [Gigliotti 1964]
Substrates and products in Agaricus edulis / Agaricus pattersoniae / Agaricus perrarus / Agaricus xanthodermus: N-gamma-L-glutamylcyclohexylamine + phenylhydrazine -> cyclohexylamine + gamma-L-glutamylphenylhydrazine [Gigliotti 1964]
Localisation in Agaricus edulis / Agaricus pattersoniae / Agaricus perrarus / Agaricus xanthodermus: cytoplasm [Gigliotti 1964]
Source tissue in Agaricus edulis / Agaricus pattersoniae / Agaricus perrarus / Agaricus xanthodermus: sporophore [Gigliotti 1964]

Protein in Escherichia coli: studied in [Zhang 2013]
Natural substrates and products in Escherichia coli: 4-hydrazinobenzoic acid + L-glutamine -> beta-N-(gamma-L-glutamyl)-4-carboxyphenylhydrazine (conversion rate of 90% (mol/mol)) [Zhang 2013]
Inhibitors (-) in Escherichia coli: not inhibited by 4-hydrazinobenzoic acid at concentrations up to 1000 mM [Zhang 2013]; phenylhydrazine (strong inhibition) [Zhang 2013]
pH optimum in Escherichia coli: 8 [Zhang 2013]
Temperature optimum in Escherichia coli: 37 °C [Zhang 2013]
Cloning in Escherichia coli: expressed in Escherichia coli BL21(DE3) cells [Zhang 2013]
Names used in Escherichia coli: gamma-glutamyltransferase [Zhang 2013]

Protein in no activity in Agaricus sterlingii / no activity in Agaricus subrutilescens / no activity in Boletus sp. / no activity in Colosyphia sp. / no activity in Cortinarius sp. / no activity in Daucus carota / no activity in Discina sp. / no activity in Eremothecium ashbyi / no activity in Escherichia coli / no activity in Helvella sp. / no activity in Neurospora crassa / no activity in Persea americana / no activity in pigeon / no activity in Pleurotus sp. / no activity in Rattus norvegicus / no activity in Spinacia oleracea / no activity in Xeromphalina sp.: studied in [Gigliotti 1964]

Protein in no activity in Coprinus sp.: in sporophores [Gigliotti 1964]

Substrates and products in Gallus gallus: 3-oxobutyl-CoA + acetyl-CoA -> S-(3,5-dioxohexyl)-CoA [Misra 1996]

References:
[Gigliotti 1964] Gigliotti, H.J.; Levenberg, B. Studies on the gamma-glutamyltransferase of Agaricus bisporus (1964), J. Biol. Chem., 239, 2274-2284.
[Jolivet 1998] Jolivet, S.; Mooibroek, H.; Wichers, H.J. Space-time distribution of gamma-glutamyltransferase activity in Agaricus bisporus (1998), FEMS Microbiol. Lett., 163, 263-267.
[Misra 1996] Misra, I.; Miziorko, H.M. Evidence for the interaction of avian 3-hydroxy-3-methylglutaryl-CoA synthase H264 with acetoacetyl-CoA (1996), Biochemistry, 35, 9610-9616.
[Zhang 2013] Zhang, H.; Liu, J.; Zhan, Y.; Chang, J.; Xu, L.; Wang, Z.; Liu, Q.; Jiao, Q. Enzymatic synthesis of beta-N-(gamma-L(+)-glutamyl)-4-carboxyphenylhydrazine with Escherichia coli gamma-glutamyltransferase (2013), J. Mol. Catal. B, 90, 128-131.